Secondary metabolite biosynthesis in Penicillium fellutanum

Class: Secondary metabolite biosynthesis

Member: FAD-dependent monooxygenase phqK, gene phqK, UniProt L0E4H0, EC 1.-.-.-
  Cofactors: FAD
  Function: FAD-dependent monooxygenase; part of the gene cluster that mediates the biosynthesis of paraherquamide, a fungal indole alkaloid that belongs to a family of natural products containing a characteristic bicyclo[2.2.2]diazaoctane core (PubMed:23213353, PubMed:31904957). Within the pathway, phqK catalyzes spirocycle formation through two parallel pathways in the biosynthesis of paraherquamides A and G, using as substrates paraherquamides K and L, with paraherquamide L, bearing the dioxepin, being likely the favored substrate (PubMed:31904957). The first steps in the biosynthesis of paraherquamide is the production of the beta-methyl-proline precursor from L-isoleucine. They require oxidation of a terminally hydroxylated L-isoleucine to the corresponding aldehyde by enzymes which have still to be identified. Spontaneous cyclization and dehydration would yield the 4-methyl pyrolline-5-carboxylic acid, which is then reduced by the pyrroline-5-carboxylate reductase phqD leading to the beta-methyl-proline precursor. The next step of paraherquamide biosynthesis involves coupling of beta-methyl-proline and L-tryptophan by the bimodular NRPS phqB, to produce a monooxopiperazine intermediate. The reductase (R) domain of phqB utilizes NADPH for hydride transfer to reduce the thioester bond of the T domain-tethered linear dipeptide to a hemithioaminal intermediate, which spontaneously cleaves the C-S bond to release the aldehyde product. This compound undergoes spontaneous cyclization and dehydration to give a dienamine which is reverse prenylated at C-2 by the reverse prenyltransferase phqJ. The other prenyltransferase present in the cluster, phqI may be a redundant gene in the pathway. During biosynthetic assembly, the key step to produce the polycyclic core is catalyzed by the bifunctional reductase and intramolecular [4+2] Diels-Alderase, phqE, resulting in formation of the [2.2.2] diazaoctane intermediate preparaherquamide. Following formation of preparaherquamide, an indole 2,3-epoxidation-initiated pinacol-like rearrangement is catalyzed by the phqK FAD-dependent monooxygenase. The prenyltransferase phqA, the cytochrome P450 monooxygenase phqL, and the FAD-linked oxidoreductase phqH (or the cytochrome P450 monooxygenase phqM), are proposed to be involved in the formation of the pyran ring. The FAD-dependent monooxygenase phqK is likely responsible for generation of the spiro-oxindole, and the N-methylation is likely mediated by the phqN methyltransferase leading to the isolable natural product paraherquamide F. However, the order of these biosynthetic steps has still to be determined. In late-stage paraherquamide biosynthesis, the third P450 monooxygenase, phqO, is probably responsible for the C-14 hydroxylation, transforming paraherquamide F to paraherquamide G, and paraherquamide E to the final product paraherquamide A. The expansion from the 6-membered ring pyran (in paraherquamides F and G) to the 7-membered dioxepin ring (in paraherquamides A and E) represents a poorly understood but intriguing process that probably involves the 2-oxoglutarate-dependent dioxygenase phqC. Finally, the remaining members of the paraherquamide cluster, including phqI as well as phqM (or phqH), do not have a clearly prescribed role and appear to be redundant (Probable).
  Evidence for the pathway: experimental (PMID:31904957)
